Pathway: lipid IV(A) biosynthesis
Organism: Brucella abortus biovar 1 (strain 9-941)

Class: Glycolipid biosynthesis

Sub-pathway: lipid IV(A) from (3R)-3-hydroxytetradecanoyl-[acyl-carrier-protein] and UDP-N-acetyl-alpha-D-glucosamine
Step 1 of 6: Acyl-[acyl-carrier-protein]--UDP-N-acetylglucosamine O-acyltransferase, gene lpxA (BruAb1_1157), UniProt P0C110, EC 2.3.1.129
  a (3R)-hydroxyacyl-[ACP] + UDP-N-acetyl-alpha-D-glucosamine = a UDP-3-O-[(3R)-3-hydroxyacyl]-N-acetyl-alpha-D-glucosamine + holo-[ACP] [RHEA:67812]
  Location: Cytoplasm
  Function: Involved in the biosynthesis of lipid A, a phosphorylated glycolipid that anchors the lipopolysaccharide to the outer membrane of the cell.
  Evidence for the pathway: by sequence model
Step 2 of 6: UDP-3-O-acyl-N-acetylglucosamine deacetylase, gene lpxC (BruAb1_1419), UniProt Q57C85, EC 3.5.1.108
  a UDP-3-O-[(3R)-3-hydroxyacyl]-N-acetyl-alpha-D-glucosamine + H2O = a UDP-3-O-[(3R)-3-hydroxyacyl]-alpha-D-glucosamine + acetate [RHEA:67816]
  Cofactors: Zn(2+)
  Function: Catalyzes the hydrolysis of UDP-3-O-myristoyl-N-acetylglucosamine to form UDP-3-O-myristoylglucosamine and acetate, the committed step in lipid A biosynthesis.
  Evidence for the pathway: by sequence model
Step 6 of 6: Tetraacyldisaccharide 4'-kinase, gene lpxK (BruAb2_0212), UniProt Q579M9, EC 2.7.1.130
  a lipid A disaccharide + ATP = a lipid IVA + ADP + H(+) [RHEA:67840]
  Function: Transfers the gamma-phosphate of ATP to the 4'-position of a tetraacyldisaccharide 1-phosphate intermediate (termed DS-1-P) to form tetraacyldisaccharide 1,4'-bis-phosphate (lipid IVA).
  Evidence for the pathway: by sequence model
